RASD1 (RAS, dexamethasone-induced 1)
Signalling relations curated in SPIKE. Organism: Homo sapiens.

- Interacts with: PLSCR1 (IP) [PMID 16189514, 16713569]; GNAI2 (IP) [PMID 16189514]; GNAI1 (IP) [PMID 16189514]; RIBC2 (Y2H) [PMID 16189514]